deoxynogalonate:oxygen oxidoreductase
KEGG reaction R09327

[Equation]
Deoxynogalonate + Oxygen <=> Nogalonate + H2O

[Compounds]
H2O (C00001, H2O)
Oxygen (C00007, O2)
Nogalonate (C12416, C20H14O8)
Deoxynogalonate (C18629, C20H16O7)

[Substrate-product pairs]
Nogalonate / Deoxynogalonate (RC01658)

[Pathways]
Biosynthesis of type II polyketide products (map01057)
Metabolic pathways (map01100)
Biosynthesis of secondary metabolites (map01110)

[Modules]
Nogalavinone/aklavinone biosynthesis, deoxynogalonate/deoxyaklanonate => nogalavinone/aklavinone (M00781)

[Enzymes]
deoxynogalonate monooxygenase (EC 1.13.12.22)

[Orthologs]
deoxynogalonate / 12-deoxyaklanonic acid monooxygenase (snoaB, dnrG, K15941)

[Comment]
cofactor-independent monooxygenase, snoaB

[Cross-references]
RHEA: 45059
